Downregulation, ACE2 leads to Increased Angiotensin II
Key event relationship 2137, AOP-Wiki
Upstream event: Downregulation, ACE2
Downstream event: Increased Angiotensin II

Part of:
- Binding of viral S-glycoprotein to ACE2 receptor leading to dysgeusia (AOP 381)